Possible Homo sapiens genes, matched automatically to the figure's text: DES, SMS, CPP, CERK

Caption: Metabolic pathways of bioactive sphingolipids. Ceramides are the central core of sphingolipid metabolism. They can be synthesized by three major pathways: (1) the de novo synthesis pathway, in which serine palmitoyl-CoA transferase (SPT) and ceramide synthase (CerS) are the major regulatory enzymes of the pathway; (2) the sphingomyelinase (SMase) pathway, in which ceramides are generated directly from degradation of sphingomyelin (SM) by different SMases. The reversed reaction is catalyzed by SM synthase (SMS); (3) the salvage pathway, where sphingosine that is derived from the metabolism of complex sphingolipids is recycled back to ceramide by the action of CerS activity. Once generated, ceramide can be phosphorylated by ceramide kinase (CerK) to yield C1P, or it can be degraded by ceramidases (CDases) to form Sph. Subsequently S1P is synthesized through phosphorylation of Sph by sphingosine kinases (SphK). The reversed reaction is catalyzed by S1P phosphatases (SPP), or LPPs. S1P lyase degrades S1P to 2-trans hexadecenal and ethanolamine phosphate. C1P, ceramide 1-phosphate; LPP, lipid phosphate phosphatase; S1P, sphingosine 1-phosphate; SM, sphingomyelin
Paper: The critical roles of bioactive sphingolipids in inflammation. Ana Gomez-Larrauri, et al. J Biol Chem. 2025 Aug;301(8). PMC12340401, F1
Pathway figure: Metabolic pathways of bioactive sphingolipids
